Reaction: Epo-EpoR_i complex <-> EpoR + dEpo_i (SABIO-RK)

Mus musculus: enzyme, Epo (P07321), Epor (P14753), Epor (P14753), Epo (P07321). Source: Covering a broad dynamic range: information processing at the erythropoietin receptor (PMID 20488988).
  - Epo-EpoR_i complex => dEpo_i + EpoR; tissue BaF3 cell; rate const. 5.298e-05 ± 1.117e-07 s^-1